CREB5: pathway-derived functional interactions
Reactome functional interaction network. Organism: Homo sapiens.

- CREB5 is acted on by [expression control] JUN, RAD21.